Proposed Arabidopsis  catabolism pathway
The Impact of the Branched-Chain Ketoacid Dehydrogenase Complex on Amino Acid Homeostasis in Arabidopsis. Cheng Peng, et al. Plant Physiol. 2015 Nov;169(3):1807-1820. PMC4634046, F1

Proposed Arabidopsis catabolism pathway. Enzyme names are abbreviated in rectangles with catabolic enzymes highlighted in gray. Validated catabolic enzyme activities are surrounded by solid lines, and putative catabolic enzyme activities by dashed lines. Metabolic processes directly or indirectly connected to catabolism in the mitochondrion are represented in ellipses. Reactions with one step are shown with solid arrows, and those with multiple steps with dashed arrows. Enzyme activities specific to Leu, Ile, and Val degradation are highlighted in orange, blue, and pink, respectively. Hypothesized isovaleryl-CoA dehydrogenase (IVD) enzyme activity toward non- catabolic intermediates is indicated with a green arrow. BCAT, Branched-chain aminotransferase; α-KG, α-ketoglutarate; , branched-chain ketoacid dehydrogenase; mtLPD, mitochondrial lipoamide dehydrogenase; ETF, electron transfer flavoprotein; ETFQO, electron transfer flavoprotein ubiquinone oxidoreductase; ETC, electron transport chain; MCC, 3-methylcrotonyl-CoA carboxylase; E-CoAH, enoyl-CoA hydratase; HMG-CoA, 3-hydroxy-3-methyl-glutaryl-CoA; HML, 3-hydroxyl-3-methylglutaryl-CoA lyase; , tricarboxylic acid.

Text mining of the figure suggests these Homo sapiens genes: IVD
